TIM44 (SGD:S000001284)
Organism: Saccharomyces cerevisiae S288C
Type: Gene Ontology causal activity model

Annotated activities:
- TIM44 acts in protein import into mitochondrial matrix [mutant phenotype: PMID 18400944]
- TIM44 has protein complex scaffold activity; input TIM17; input TIM23 [direct assay: PMID 28440746]
- TIM44 has protein complex scaffold activity; input PAM18; input SSC1 [direct assay: PMID 18003975]
- TIM44 has protein complex scaffold activity; input CPX-539 [direct assay: PMID 18400944]
- TIM44 has protein complex scaffold activity [mutant phenotype: PMID 11344168]
- TIM44 has protein-folding chaperone binding [mutant phenotype: PMID 11344168]
- TIM44 has protein-folding chaperone binding; input SSC1 [physical interaction: PMID 7809127]
Other statements:
- TIM44 (located in mitochondrion) [high throughput direct assay: PMID 24769239]
- TIM44 (part of PAM complex, Tim23 associated import motor) [direct assay: PMID 14517234]